enoyl-CoA hydratase
Rhea reaction RHEA:16105

Enzyme classification: EC 4.2.1.17, enoyl-CoA hydratase
Equation: a (3S)-3-hydroxyacyl-CoA = a (2E)-enoyl-CoA + H2O
Left side:
- a (3S)-3-hydroxyacyl-CoA [(S)-3-hydroxyacyl-CoA(4−)]: CHEBI:57318; formula C24H35N7O18P3SR, charge -4; SMILES [1*][C@H](O)CC(=O)SCCNC(=O)CCNC(=O)[C@H](O)C(C)(C)COP(=O)([O-])OP(=O)([O-])OC[C@H]1O[C@@H](n2cnc3c(N)ncnc32)[C@H](O)[C@@H]1OP(=O)([O-])[O-]
Right side:
- a (2E)-enoyl-CoA [2,3-trans-enoyl CoA(4−)]: CHEBI:58856; formula C24H33N7O17P3SR, charge -4; SMILES [1*]/C=C/C(=O)SCCNC(=O)CCNC(=O)[C@H](O)C(C)(C)COP(=O)([O-])OP(=O)([O-])OC[C@H]1O[C@@H](n2cnc3c(N)ncnc32)[C@H](O)[C@@H]1OP(=O)([O-])[O-]
- H2O [water]: CHEBI:15377; formula H2O, charge 0; SMILES O
Reaction SMILES (left to right): [1*][C@H](O)CC(=O)SCCNC(=O)CCNC(=O)[C@H](O)C(C)(C)COP(=O)([O-])OP(=O)([O-])OC[C@H]1O[C@@H](N2C=NC3=C2N=CN=C3N)[C@H](O)[C@@H]1OP(=O)([O-])[O-]>>[1*]/C=C/C(=O)SCCNC(=O)CCNC(=O)[C@H](O)C(C)(C)COP(=O)([O-])OP(=O)([O-])OC[C@H]1O[C@@H](N2C=NC3=C2N=CN=C3N)[C@H](O)[C@@H]1OP(=O)([O-])[O-].[H]O[H]
Status: approved, chemically balanced.
Gene Ontology function: GO:0018812 3-hydroxyacyl-CoA dehydratase activity
Cross-references: EcoCyc ENOYL-COA-HYDRAT-RXN; MetaCyc ENOYL-COA-HYDRAT-RXN; KEGG R02685
Specific form of: a 3-hydroxy-fatty acyl-CoA = a (2E)-enoyl-CoA + H2O (RHEA:33767)
General form of 9 reaction(s):
- (2E,6Z,9Z,12Z,15Z,18Z,21Z)-tetracosaheptaenoyl-CoA + H2O = (S)-3-hydroxy-(6Z,9Z,12Z,15Z,18Z,21Z)-tetracosahexaenoyl-CoA (RHEA:39123)
- (2E,6Z,9Z,12Z,15Z,18Z)-tetracosahexaenoyl-CoA + H2O = (S)-3-hydroxy-(6Z,9Z,12Z,15Z,18Z)-tetracosapentaenoyl-CoA (RHEA:39139)
- (2E)-tetradecenedioyl-CoA + H2O = (3S)-hydroxytetradecanedioyl-CoA (RHEA:40207)
- a short-chain (3S)-3-hydroxyacyl-CoA = a short-chain (2E)-enoyl-CoA + H2O (RHEA:52664)
- a medium-chain (3S)-3-hydroxyacyl-CoA = a medium-chain (2E)-enoyl-CoA + H2O (RHEA:71647)
- (22E)-3-oxochola-4,22-dien-24-oyl-CoA + H2O = (22S)-hydroxy-3-oxo-chol-4-ene-24-oyl-CoA (RHEA:72579)
- (3S)-3-hydroxyadipyl-CoA = (E)-2,3-didehydroadipoyl-CoA + H2O (RHEA:76647)
- a very-long-chain (3S)-hydroxyacyl-CoA = a very-long-chain (2E)-enoyl-CoA + H2O (RHEA:78911)
- a long-chain (3S)-3-hydroxy fatty acyl-CoA = a long-chain (2E)-enoyl-CoA + H2O (RHEA:78915)

Enzymes curated in Swiss-Prot (260 proteins, 157 organisms):
- Amycolatopsis orientalis (Nocardia orientalis): dpgB, Enoyl-CoA-hydratase (G4V4T5; experimental; PMID:11752437); dpgD, Enoyl-CoA-hydratase (G4V4T7; experimental; PMID:11752437)
- Arabidopsis thaliana (Mouse-ear cress): At4g16800, Probable enoyl-CoA hydratase 2, mitochondrial (F4JML5; curator inference); ECHIA, Probable enoyl-CoA hydratase 1, peroxisomal (Q6NL24; curator inference); MFP2, Peroxisomal fatty acid beta-oxidation multifunctional protein MFP2 (Q9ZPI5; experimental; PMID:10521521, PMID:16507084); AIM1, Peroxisomal fatty acid beta-oxidation multifunctional protein AIM1 (Q9ZPI6; experimental; PMID:10521521, PMID:20463021)
- Cucumis sativus (Cucumber): Glyoxysomal fatty acid beta-oxidation multifunctional protein MFP-a (Q39659; experimental; PMID:8051146)
- Escherichia coli (strain K12): fadB, Fatty acid oxidation complex subunit alpha (P21177; by sequence model); paaF, 2,3-dehydroadipyl-CoA hydratase (P76082; experimental; PMID:20660314); fadJ, Fatty acid oxidation complex subunit alpha (P77399; experimental; PMID:12270828)
- Homo sapiens (Human): ECHS1, Enoyl-CoA hydratase, mitochondrial (P30084; physiological direction right-to-left; experimental; PMID:26251176); HADHA, Trifunctional enzyme subunit alpha, mitochondrial (P40939; physiological direction right-to-left; experimental; PMID:1550553, PMID:8135828); EHHADH, Peroxisomal bifunctional enzyme (Q08426; physiological direction left-to-right; experimental; PMID:15060085)
- Mus musculus (Mouse): Echs1, Enoyl-CoA hydratase, mitochondrial (Q8BH95; physiological direction right-to-left; by similarity); Hadha, Trifunctional enzyme subunit alpha, mitochondrial (Q8BMS1; physiological direction right-to-left; by similarity); Ehhadh, Peroxisomal bifunctional enzyme (Q9DBM2; physiological direction right-to-left; experimental; PMID:17442273, PMID:24075987)
- Oryza sativa subsp. japonica (Rice): MFP, Peroxisomal fatty acid beta-oxidation multifunctional protein (Q8W1L6; experimental; PMID:11706039)
- Rattus norvegicus (Rat): Ehhadh, Peroxisomal bifunctional enzyme (P07896; physiological direction left-to-right; curator inference; PMID:2303409); Echs1, Enoyl-CoA hydratase, mitochondrial (P14604; physiological direction right-to-left; experimental; PMID:10074351, PMID:7883013); Hadha, Trifunctional enzyme subunit alpha, mitochondrial (Q64428; physiological direction right-to-left; by similarity)
- Acinetobacter baumannii (strain AB0057): fadB, Fatty acid oxidation complex subunit alpha (B7I3P1; by sequence model)
- Acinetobacter baumannii (strain AB307-0294): fadB, Fatty acid oxidation complex subunit alpha (B7H1I0; by sequence model)
- Acinetobacter baumannii (strain ACICU): fadB, Fatty acid oxidation complex subunit alpha (B2I2J9; by sequence model)
- Acinetobacter baumannii (strain AYE): fadB, Fatty acid oxidation complex subunit alpha (B0VE45; by sequence model)
- Acinetobacter baumannii (strain SDF): fadB, Fatty acid oxidation complex subunit alpha (B0VLX4; by sequence model)
- Acinetobacter baylyi (strain ATCC 33305 / BD413 / ADP1): fadB, Fatty acid oxidation complex subunit alpha (Q6FF68; by sequence model)
- Aeromonas hydrophila subsp. hydrophila (strain ATCC 7966 / DSM 30187 / BCRC 13018 / CCUG 14551 / JCM 1027 / KCTC 2358 / NCIMB 9240 / NCTC 8049): fadB, Fatty acid oxidation complex subunit alpha (A0KEL1; by sequence model)
- Aeromonas salmonicida (strain A449): fadB, Fatty acid oxidation complex subunit alpha (A4STF2; by sequence model)
- Aliivibrio fischeri (strain ATCC 700601 / ES114) (Vibrio fischeri): fadJ, Fatty acid oxidation complex subunit alpha (Q5E3U1; by sequence model); fadB, Fatty acid oxidation complex subunit alpha (Q5E8X6; by sequence model)
- Aliivibrio fischeri (strain MJ11) (Vibrio fischeri): fadB, Fatty acid oxidation complex subunit alpha (B5FEW8; by sequence model)
- Aliivibrio salmonicida (strain LFI1238) (Vibrio salmonicida (strain LFI1238)): fadB, Fatty acid oxidation complex subunit alpha (B6EGU2; by sequence model)
- Alternaria alternata (Alternaria rot fungus) (Torula alternata): ACTT3, Enoyl-CoA hydratase ACTT3 (Q589W8; by similarity); AFT3-1, Enoyl-CoA hydratase AFT3-1 (Q96VB3; curator inference; PMID:12019223); AKT3-2, Enoyl-CoA hydratase AKT3-2 (Q9P4U7; curator inference; PMID:10975654); AKT3-1, Enoyl-CoA hydratase AKT3-1 (Q9P4U9; curator inference; PMID:10975654); AFT6-1, Enoyl-CoA hydratase AFT6-1 (V5XZU7; curator inference; PMID:12019223)
- Bacillus subtilis (strain 168): fadB, Probable enoyl-CoA hydratase (P94549)
- Bos taurus (Bovine): ECHS1, Enoyl-CoA hydratase, mitochondrial (Q58DM8; physiological direction right-to-left; by similarity)
- Brassica napus (Rape): Glyoxysomal fatty acid beta-oxidation multifunctional protein MFP-a (O49809; by similarity)
- Caenorhabditis elegans: ech-6, Probable enoyl-CoA hydratase, mitochondrial (P34559)
- Cavia porcellus (Guinea pig): EHHADH, Peroxisomal bifunctional enzyme (P55100; physiological direction left-to-right; by similarity)
- Citrobacter koseri (strain ATCC BAA-895 / CDC 4225-83 / SGSC4696): fadB, Fatty acid oxidation complex subunit alpha (A8ACZ4; by sequence model); fadJ, Fatty acid oxidation complex subunit alpha (A8ADP2; by sequence model)
- Colwellia psychrerythraea (strain 34H / ATCC BAA-681) (Vibrio psychroerythus): fadB, Fatty acid oxidation complex subunit alpha (Q489W3; by sequence model)
- Cronobacter sakazakii (strain ATCC BAA-894) (Enterobacter sakazakii): fadJ, Fatty acid oxidation complex subunit alpha (A7MH81; by sequence model); fadB, Fatty acid oxidation complex subunit alpha (A7MQP0; by sequence model)
- Danio rerio (Zebrafish) (Brachydanio rerio): ehhadh, Peroxisomal bifunctional enzyme (Q6NYL3; physiological direction left-to-right; by similarity)
- Dictyostelium discoideum (Social amoeba): echs1, Probable enoyl-CoA hydratase, mitochondrial (Q1ZXF1; physiological direction right-to-left; by similarity)
- Ectopseudomonas mendocina (strain ymp) (Pseudomonas mendocina): fadB, Fatty acid oxidation complex subunit alpha (A4XSM8; by sequence model)
- Ectopseudomonas oleovorans (Pseudomonas oleovorans): fadB, Fatty acid oxidation complex subunit alpha (Q93Q12; by sequence model)
- Enterobacter cloacae: fadB, Fatty acid oxidation complex subunit alpha (Q9F0Y7; by sequence model)
- Enterobacter sp. (strain 638): fadJ, Fatty acid oxidation complex subunit alpha (A4WCW6; by sequence model); fadB, Fatty acid oxidation complex subunit alpha (A4WFX4; by sequence model)
- Escherichia coli (strain 55989 / EAEC): fadB, Fatty acid oxidation complex subunit alpha (B7L9A7; by sequence model); fadJ, Fatty acid oxidation complex subunit alpha (B7LBJ5; by sequence model)
- Escherichia coli (strain ATCC 8739 / DSM 1576 / NBRC 3972 / NCIMB 8545 / WDCM 00012 / Crooks): fadB, Fatty acid oxidation complex subunit alpha (B1IW61; by sequence model); fadJ, Fatty acid oxidation complex subunit alpha (B1IXA5; by sequence model)
- Escherichia coli (strain K12 / DH10B): fadJ, Fatty acid oxidation complex subunit alpha (B1X9L4; by sequence model); fadB, Fatty acid oxidation complex subunit alpha (B1XAK8; by sequence model)
- Escherichia coli (strain K12 / MC4100 / BW2952): fadJ, Fatty acid oxidation complex subunit alpha (C4ZVN2; by sequence model); fadB, Fatty acid oxidation complex subunit alpha (C5A020; by sequence model)
- Escherichia coli (strain SE11): fadB, Fatty acid oxidation complex subunit alpha (B6I4I6; by sequence model); fadJ, Fatty acid oxidation complex subunit alpha (B6I6Q4; by sequence model)
- Escherichia coli (strain SMS-3-5 / SECEC): fadB, Fatty acid oxidation complex subunit alpha (B1LM32; by sequence model); fadJ, Fatty acid oxidation complex subunit alpha (B1LME7; by sequence model)
- Escherichia coli (strain UTI89 / UPEC): fadB, Fatty acid oxidation complex subunit alpha (Q1R466; by sequence model); fadJ, Fatty acid oxidation complex subunit alpha (Q1R972; by sequence model)
- Escherichia coli O127:H6 (strain E2348/69 / EPEC): fadJ, Fatty acid oxidation complex subunit alpha (B7UFZ8; by sequence model); fadB, Fatty acid oxidation complex subunit alpha (B7UNH4; by sequence model)
- Escherichia coli O139:H28 (strain E24377A / ETEC): fadJ, Fatty acid oxidation complex subunit alpha (A7ZPF8; by sequence model); fadB, Fatty acid oxidation complex subunit alpha (A7ZU51; by sequence model)
- Escherichia coli O157:H7: fadB, Fatty acid oxidation complex subunit alpha (Q8X8I2; by sequence model); fadJ, Fatty acid oxidation complex subunit alpha (Q8XCP2; by sequence model)
- Escherichia coli O157:H7 (strain EC4115 / EHEC): fadJ, Fatty acid oxidation complex subunit alpha (B5YXY4; by sequence model); fadB, Fatty acid oxidation complex subunit alpha (B5YY93; by sequence model)
- Escherichia coli O17:K52:H18 (strain UMN026 / ExPEC): fadJ, Fatty acid oxidation complex subunit alpha (B7N5V2; by sequence model); fadB, Fatty acid oxidation complex subunit alpha (B7NFE7; by sequence model)
- Escherichia coli O1:K1 / APEC: fadJ, Fatty acid oxidation complex subunit alpha (A1ADI8; by sequence model)
- Escherichia coli O45:K1 (strain S88 / ExPEC): fadJ, Fatty acid oxidation complex subunit alpha (B7MGV7; by sequence model); fadB, Fatty acid oxidation complex subunit alpha (B7MHD1; by sequence model)
- Escherichia coli O6:H1 (strain CFT073 / ATCC 700928 / UPEC): fadB, Fatty acid oxidation complex subunit alpha (Q8FBI2; by sequence model); fadJ, Fatty acid oxidation complex subunit alpha (Q8FFG4; by sequence model)
- Escherichia coli O6:K15:H31 (strain 536 / UPEC): fadB, Fatty acid oxidation complex subunit alpha (Q0TAL0; by sequence model); fadJ, Fatty acid oxidation complex subunit alpha (Q0TFA6; by sequence model)
- Escherichia coli O7:K1 (strain IAI39 / ExPEC): fadJ, Fatty acid oxidation complex subunit alpha (B7NP24; by sequence model); fadB, Fatty acid oxidation complex subunit alpha (B7NV20; by sequence model)
- Escherichia coli O8 (strain IAI1): fadB, Fatty acid oxidation complex subunit alpha (B7M649; by sequence model); fadJ, Fatty acid oxidation complex subunit alpha (B7M6M2; by sequence model)
- Escherichia coli O81 (strain ED1a): fadJ, Fatty acid oxidation complex subunit alpha (B7MY16; by sequence model); fadB, Fatty acid oxidation complex subunit alpha (B7N2F2; by sequence model)
- Escherichia coli O9:H4 (strain HS): fadJ, Fatty acid oxidation complex subunit alpha (A8A2L0; by sequence model); fadB, Fatty acid oxidation complex subunit alpha (A8A6V1; by sequence model)
- Escherichia fergusonii (strain ATCC 35469 / DSM 13698 / CCUG 18766 / IAM 14443 / JCM 21226 / LMG 7866 / NBRC 102419 / NCTC 12128 / CDC 0568-73): fadJ, Fatty acid oxidation complex subunit alpha (B7LLD0; by sequence model); fadB, Fatty acid oxidation complex subunit alpha (B7LTY9; by sequence model)
- Idiomarina loihiensis (strain ATCC BAA-735 / DSM 15497 / L2-TR): fadB, Fatty acid oxidation complex subunit alpha (Q5QXH7; by sequence model); fadJ, Fatty acid oxidation complex subunit alpha (Q5QXM1; by sequence model)
- Klebsiella pneumoniae subsp. pneumoniae (strain ATCC 700721 / MGH 78578): fadJ, Fatty acid oxidation complex subunit alpha (A6TC19; by sequence model); fadB, Fatty acid oxidation complex subunit alpha (A6TGM4; by sequence model)
- Klebsiella variicola (strain 342) (Klebsiella pneumoniae): fadJ, Fatty acid oxidation complex subunit alpha (B5XVW2; by sequence model); fadB, Fatty acid oxidation complex subunit alpha (B5XYH0; by sequence model)
- Mycobacterium avium (strain 104): echA17, Probable enoyl-CoA hydratase echA17 (A0QJH8)
- Mycobacterium bovis (strain ATCC BAA-935 / AF2122/97): echA6, Probable enoyl-CoA hydratase echA6 (P64015); echA8, Probable enoyl-CoA hydratase echA8 (P64017); echA14, Probable enoyl-CoA hydratase echA14 (P64019); echA17, Probable enoyl-CoA hydratase EchA17 (Q7TXE1); echA12, Probable enoyl-CoA hydratase echA12 (Q7U004)
- Mycobacterium bovis (strain BCG / Pasteur 1173P2): echA17, Probable enoyl-CoA hydratase EchA17 (A1KN36)
- Mycobacterium leprae (strain TN): echA8, Probable enoyl-CoA hydratase echA8 (O07137); echA12, Probable enoyl-CoA hydratase echA12 (P53526); echA6, Probable enoyl-CoA hydratase echA6 (Q50130)
- Mycobacterium tuberculosis (strain ATCC 25177 / H37Ra): echA17, Probable enoyl-CoA hydratase EchA17 (A5U753)
- Mycobacterium tuberculosis (strain ATCC 25618 / H37Rv): echA17, Probable enoyl-CoA hydratase EchA17 (P9WNN3); echA14, Probable enoyl-CoA hydratase EchA14 (P9WNN5); echA12, Probable enoyl-CoA hydratase EchA12 (P9WNN7); echA8, Probable enoyl-CoA hydratase EchA8 (P9WNN9); echA6, Probable enoyl-CoA hydratase EchA6 (P9WNP1)
- Mycobacterium tuberculosis (strain CDC 1551 / Oshkosh): echA17, Probable enoyl-CoA hydratase EchA17 (P9WNN2); echA14, Probable enoyl-CoA hydratase echA14 (P9WNN4); echA12, Probable enoyl-CoA hydratase echA12 (P9WNN6); echA8, Probable enoyl-CoA hydratase echA8 (P9WNN8); echA6, Probable enoyl-CoA hydratase echA6 (P9WNP0)
- Mycolicibacterium paratuberculosis (strain ATCC BAA-968 / K-10) (Mycobacterium paratuberculosis): echA17, Probable enoyl-CoA hydratase echA17 (Q73VC7)
- Mycosarcoma maydis (Corn smut fungus) (Ustilago maydis): fer4, Enoyl-CoA isomerase/hydratase fer4 (Q4PEN0; curator inference; PMID:17138696)
- Pectobacterium atrosepticum (strain SCRI 1043 / ATCC BAA-672) (Erwinia carotovora subsp. atroseptica): fadJ, Fatty acid oxidation complex subunit alpha (Q6D2L7; by sequence model); fadB, Fatty acid oxidation complex subunit alpha (Q6DAP5; by sequence model)
- Pectobacterium carotovorum subsp. carotovorum (strain PC1): fadJ, Fatty acid oxidation complex subunit alpha (C6DAL7; by sequence model)
- Photobacterium profundum (strain SS9): fadJ, Fatty acid oxidation complex subunit alpha (Q6LTK3; by sequence model); fadB, Fatty acid oxidation complex subunit alpha (Q6LW06; by sequence model)
- Photorhabdus laumondii subsp. laumondii (strain DSM 15139 / CIP 105565 / TT01) (Photorhabdus luminescens subsp. laumondii): fadB, Fatty acid oxidation complex subunit alpha (Q7MZ92; by sequence model); fadJ, Fatty acid oxidation complex subunit alpha (Q7N288; by sequence model)
- Pongo abelii (Sumatran orangutan) (Pongo pygmaeus abelii): EHHADH, Peroxisomal bifunctional enzyme (Q5R5M8; physiological direction left-to-right; by similarity); ECHS1, Enoyl-CoA hydratase, mitochondrial (Q5R646; physiological direction right-to-left; by similarity)
- Pseudomonas aeruginosa (strain ATCC 15692 / DSM 22644 / CIP 104116 / JCM 14847 / LMG 12228 / 1C / PRS 101 / PAO1): fadB, Fatty acid oxidation complex subunit alpha (Q9HZJ2; by sequence model)
- Pseudomonas aeruginosa (strain LESB58): fadB, Fatty acid oxidation complex subunit alpha (B7UYR6; by sequence model)
- Pseudomonas aeruginosa (strain UCBPP-PA14): fadB, Fatty acid oxidation complex subunit alpha (Q02PH8; by sequence model)
- Pseudomonas entomophila (strain DSM 28517 / CCUG 61470 / CECT 7985 / L48): fadB, Fatty acid oxidation complex subunit alpha (Q1I7D4; by sequence model)
- Pseudomonas fluorescens (strain ATCC BAA-477 / NRRL B-23932 / Pf-5): fadB, Fatty acid oxidation complex subunit alpha (Q4KFC4; by sequence model)
- Pseudomonas fluorescens (strain Pf0-1): fadB, Fatty acid oxidation complex subunit alpha (Q3K9D8; by sequence model)
- Pseudomonas fluorescens (strain SBW25): fadB, Fatty acid oxidation complex subunit alpha (C3K613; by sequence model)
- Pseudomonas fragi: fadB, Fatty acid oxidation complex subunit alpha (P28793; by sequence model)
- Pseudomonas paraeruginosa (strain DSM 24068 / PA7) (Pseudomonas aeruginosa (strain PA7)): fadB, Fatty acid oxidation complex subunit alpha (A6V382; by sequence model)
- Pseudomonas putida (Arthrobacter siderocapsulatus): fadB, Fatty acid oxidation complex subunit alpha (Q9AHY3; by sequence model)
- Pseudomonas putida (strain ATCC 47054 / DSM 6125 / CFBP 8728 / NCIMB 11950 / KT2440): fadB, Fatty acid oxidation complex subunit alpha (Q88L02; by sequence model)
- Pseudomonas putida (strain ATCC 700007 / DSM 6899 / JCM 31910 / BCRC 17059 / LMG 24140 / F1): fadB, Fatty acid oxidation complex subunit alpha (A5W6H0; by sequence model)
- Pseudomonas putida (strain GB-1): fadB, Fatty acid oxidation complex subunit alpha (B0KH74; by sequence model)
- Pseudomonas putida (strain W619): fadB, Fatty acid oxidation complex subunit alpha (B1J5A5; by sequence model)
- Pseudomonas savastanoi pv. phaseolicola (strain 1448A / Race 6) (Pseudomonas syringae pv. phaseolicola (strain 1448A / Race 6)): fadB, Fatty acid oxidation complex subunit alpha (Q48GW3; by sequence model)
- Pseudomonas syringae pv. syringae (strain B728a): fadB, Fatty acid oxidation complex subunit alpha (Q4ZRA0; by sequence model)
- Pseudomonas syringae pv. tomato (strain ATCC BAA-871 / DC3000): fadB, Fatty acid oxidation complex subunit alpha (Q87ZB2; by sequence model)
- Psychrobacter arcticus (strain DSM 17307 / VKM B-2377 / 273-4): fadB, Fatty acid oxidation complex subunit alpha (Q4FQC6; by sequence model)
- Psychrobacter cryohalolentis (strain ATCC BAA-1226 / DSM 17306 / VKM B-2378 / K5): fadB, Fatty acid oxidation complex subunit alpha (Q1Q8J9; by sequence model)
- Psychrobacter sp. (strain PRwf-1): fadB, Fatty acid oxidation complex subunit alpha (A5WH99; by sequence model)
- Rhizobium meliloti (strain 1021) (Ensifer meliloti) (Sinorhizobium meliloti): fadB1, Probable enoyl-CoA hydratase (Q52995)
- Rhodobacter capsulatus (strain ATCC BAA-309 / NBRC 16581 / SB1003): fadB1, Probable enoyl-CoA hydratase (P24162)
- Rickettsia felis (strain ATCC VR-1525 / URRWXCal2) (Rickettsia azadi): RF_0890, Putative fatty acid oxidation complex trifunctional enzyme (Q4UL32)
- Rickettsia prowazekii (strain Madrid E): RP560, Putative fatty acid oxidation complex trifunctional enzyme (Q9ZCZ1)
- Rickettsia typhi (strain ATCC VR-144 / Wilmington): RT0547, Putative fatty acid oxidation complex trifunctional enzyme (Q68WH7)
- Salmonella agona (strain SL483): fadJ, Fatty acid oxidation complex subunit alpha (B5EZR9; by sequence model); fadB, Fatty acid oxidation complex subunit alpha (B5EZW0; by sequence model)
- Salmonella choleraesuis (strain SC-B67): fadB, Fatty acid oxidation complex subunit alpha (Q57HM6; by sequence model); fadJ, Fatty acid oxidation complex subunit alpha (Q57LW6; by sequence model)
- Salmonella dublin (strain CT_02021853): fadJ, Fatty acid oxidation complex subunit alpha (B5FPN1; by sequence model)
- Salmonella enteritidis PT4 (strain P125109): fadB, Fatty acid oxidation complex subunit alpha (B5QW85; by sequence model); fadJ, Fatty acid oxidation complex subunit alpha (B5R3R9; by sequence model)
- Salmonella gallinarum (strain 287/91 / NCTC 13346): fadJ, Fatty acid oxidation complex subunit alpha (B5RCL3; by sequence model); fadB, Fatty acid oxidation complex subunit alpha (B5RFL6; by sequence model)
- Salmonella heidelberg (strain SL476): fadJ, Fatty acid oxidation complex subunit alpha (B4TCA8; by sequence model)
- Salmonella newport (strain SL254): fadB, Fatty acid oxidation complex subunit alpha (B4SZ85; by sequence model); fadJ, Fatty acid oxidation complex subunit alpha (B4SZR0; by sequence model)
- Salmonella paratyphi A (strain AKU_12601): fadJ, Fatty acid oxidation complex subunit alpha (B5BBA1; by sequence model); fadB, Fatty acid oxidation complex subunit alpha (B5BIZ0; by sequence model)
- Salmonella paratyphi A (strain ATCC 9150 / SARB42): fadJ, Fatty acid oxidation complex subunit alpha (Q5PCX6; by sequence model); fadB, Fatty acid oxidation complex subunit alpha (Q5PKQ2; by sequence model)
- Salmonella paratyphi B (strain ATCC BAA-1250 / SPB7): fadB, Fatty acid oxidation complex subunit alpha (A9MYB0; by sequence model); fadJ, Fatty acid oxidation complex subunit alpha (A9N453; by sequence model)
- Salmonella schwarzengrund (strain CVM19633): fadB, Fatty acid oxidation complex subunit alpha (B4TNZ1; by sequence model); fadJ, Fatty acid oxidation complex subunit alpha (B4TQC2; by sequence model)
- Salmonella typhi: fadB, Fatty acid oxidation complex subunit alpha (Q8Z3C6; by sequence model); fadJ, Fatty acid oxidation complex subunit alpha (Q8Z4Z0; by sequence model)
- Salmonella typhimurium (strain LT2 / SGSC1412 / ATCC 700720): fadJ, Fatty acid oxidation complex subunit alpha (Q8ZNA7; by sequence model); fadB, Fatty acid oxidation complex subunit alpha (Q9L6L5; by sequence model)
- Serratia proteamaculans (strain 568): fadB, Fatty acid oxidation complex subunit alpha (A8G8D1; by sequence model); fadJ, Fatty acid oxidation complex subunit alpha (A8GH86; by sequence model)
- Shewanella amazonensis (strain ATCC BAA-1098 / SB2B): fadB, Fatty acid oxidation complex subunit alpha (A1S1I8; by sequence model); fadJ, Fatty acid oxidation complex subunit alpha (A1S7L6; by sequence model)
- Shewanella baltica (strain OS155 / ATCC BAA-1091): fadB, Fatty acid oxidation complex subunit alpha (A3CYJ4; by sequence model); fadJ, Fatty acid oxidation complex subunit alpha (A3D684; by sequence model)
- Shewanella baltica (strain OS185): fadB, Fatty acid oxidation complex subunit alpha (A6WHA0; by sequence model); fadJ, Fatty acid oxidation complex subunit alpha (A6WQ25; by sequence model)
- Shewanella baltica (strain OS195): fadB, Fatty acid oxidation complex subunit alpha (A9KU91; by sequence model)
- Shewanella baltica (strain OS223): fadB, Fatty acid oxidation complex subunit alpha (B8E3R3; by sequence model)
- Shewanella frigidimarina (strain NCIMB 400): fadJ, Fatty acid oxidation complex subunit alpha (Q07ZP8; by sequence model); fadB, Fatty acid oxidation complex subunit alpha (Q08A39; by sequence model)
- Shewanella halifaxensis (strain HAW-EB4): fadJ, Fatty acid oxidation complex subunit alpha (B0TL21; by sequence model); fadB, Fatty acid oxidation complex subunit alpha (B0TLB9; by sequence model)
- Shewanella loihica (strain ATCC BAA-1088 / PV-4): fadB, Fatty acid oxidation complex subunit alpha (A3Q8U4; by sequence model); fadJ, Fatty acid oxidation complex subunit alpha (A3QFP3; by sequence model)
- Shewanella oneidensis (strain ATCC 700550 / JCM 31522 / CIP 106686 / LMG 19005 / NCIMB 14063 / MR-1): fadJ, Fatty acid oxidation complex subunit alpha (Q8ECP7; by sequence model); fadB, Fatty acid oxidation complex subunit alpha (Q8EKR9; by sequence model)
- Shewanella pealeana (strain ATCC 700345 / ANG-SQ1): fadB, Fatty acid oxidation complex subunit alpha (A8GYG0; by sequence model)
- Shewanella piezotolerans (strain WP3 / JCM 13877): fadB, Fatty acid oxidation complex subunit alpha (B8CH91; by sequence model)
- Shewanella putrefaciens (strain CN-32 / ATCC BAA-453): fadB, Fatty acid oxidation complex subunit alpha (A4Y1B6; by sequence model); fadJ, Fatty acid oxidation complex subunit alpha (A4Y897; by sequence model)
- Shewanella sediminis (strain HAW-EB3): fadB, Fatty acid oxidation complex subunit alpha (A8FP63; by sequence model)
- Shewanella sp. (strain ANA-3): fadB, Fatty acid oxidation complex subunit alpha (A0KR50; by sequence model); fadJ, Fatty acid oxidation complex subunit alpha (A0KV76; by sequence model)
- Shewanella sp. (strain MR-4): fadJ, Fatty acid oxidation complex subunit alpha (Q0HKD1; by sequence model); fadB, Fatty acid oxidation complex subunit alpha (Q0HPB7; by sequence model)
- Shewanella sp. (strain MR-7): fadJ, Fatty acid oxidation complex subunit alpha (Q0HWN3; by sequence model); fadB, Fatty acid oxidation complex subunit alpha (Q0I0T3; by sequence model)
- Shewanella sp. (strain W3-18-1): fadB, Fatty acid oxidation complex subunit alpha (A1RDW6; by sequence model); fadJ, Fatty acid oxidation complex subunit alpha (A1RI92; by sequence model)
- Shewanella woodyi (strain ATCC 51908 / MS32): fadB, Fatty acid oxidation complex subunit alpha (B1KCZ3; by sequence model)
- Shigella boydii serotype 18 (strain CDC 3083-94 / BS512): fadB, Fatty acid oxidation complex subunit alpha (B2TVJ5; by sequence model); fadJ, Fatty acid oxidation complex subunit alpha (B2TWV4; by sequence model)
- Shigella boydii serotype 4 (strain Sb227): fadJ, Fatty acid oxidation complex subunit alpha (Q31YB7; by sequence model)
- Shigella dysenteriae serotype 1 (strain Sd197): fadB, Fatty acid oxidation complex subunit alpha (Q32A21; by sequence model); fadJ, Fatty acid oxidation complex subunit alpha (Q32DJ4; by sequence model)
- Shigella flexneri: fadB, Fatty acid oxidation complex subunit alpha (Q83PG1; by sequence model); fadJ, Fatty acid oxidation complex subunit alpha (Q83QQ0; by sequence model)
- Shigella flexneri serotype 5b (strain 8401): fadB, Fatty acid oxidation complex subunit alpha (Q0SZ36; by sequence model); fadJ, Fatty acid oxidation complex subunit alpha (Q0T2E6; by sequence model)
- Shigella sonnei (strain Ss046): fadB, Fatty acid oxidation complex subunit alpha (Q3YVC1; by sequence model); fadJ, Fatty acid oxidation complex subunit alpha (Q3YZM2; by sequence model)
- Stutzerimonas stutzeri (strain A1501) (Pseudomonas stutzeri): fadB, Fatty acid oxidation complex subunit alpha (A4VKA3; by sequence model)
- Sus scrofa (Pig): HADHA, Trifunctional enzyme subunit alpha, mitochondrial (Q29554; physiological direction right-to-left; by similarity)
- Thermus thermophilus (strain ATCC 27634 / DSM 579 / HB8): TTHA0550, Putative enoyl-CoA hydratase (Q5SKU3; by similarity)
- Vibrio atlanticus (strain LGP32) (Vibrio splendidus (strain Mel32)): fadB, Fatty acid oxidation complex subunit alpha (B7VGL4; by sequence model)
- Vibrio campbellii (strain ATCC BAA-1116): fadJ, Fatty acid oxidation complex subunit alpha (A7MS61; by sequence model); fadB, Fatty acid oxidation complex subunit alpha (A7N1D2; by sequence model)
- Vibrio cholerae serotype O1 (strain ATCC 39315 / El Tor Inaba N16961): fadB, Fatty acid oxidation complex subunit alpha (Q9KNI1; by sequence model); fadJ, Fatty acid oxidation complex subunit alpha (Q9KT58; by sequence model)
- Vibrio cholerae serotype O1 (strain ATCC 39541 / Classical Ogawa 395 / O395): fadJ, Fatty acid oxidation complex subunit alpha (A5F2P2; by sequence model); fadB, Fatty acid oxidation complex subunit alpha (A5F465; by sequence model)
- Vibrio cholerae serotype O1 (strain M66-2): fadB, Fatty acid oxidation complex subunit alpha (C3LSI3; by sequence model)
- Vibrio parahaemolyticus serotype O3:K6 (strain RIMD 2210633): fadJ, Fatty acid oxidation complex subunit alpha (Q87MM3; by sequence model); fadB, Fatty acid oxidation complex subunit alpha (Q87TN9; by sequence model)
- Vibrio vulnificus (strain CMCP6): fadJ, Fatty acid oxidation complex subunit alpha (Q8DB47; by sequence model); fadB, Fatty acid oxidation complex subunit alpha (Q8DDK6; by sequence model)
- Vibrio vulnificus (strain YJ016): fadJ, Fatty acid oxidation complex subunit alpha (Q7MIS5; by sequence model); fadB, Fatty acid oxidation complex subunit alpha (Q7MQH9; by sequence model)
- Yersinia enterocolitica serotype O:8 / biotype 1B (strain NCTC 13174 / 8081): fadB, Fatty acid oxidation complex subunit alpha (A1JIG4; by sequence model); fadJ, Fatty acid oxidation complex subunit alpha (A1JK30; by sequence model)
- Yersinia pestis: fadB, Fatty acid oxidation complex subunit alpha (Q8ZAN0; by sequence model); fadJ, Fatty acid oxidation complex subunit alpha (Q8ZD45; by sequence model)
- Yersinia pestis (strain Pestoides F): fadJ, Fatty acid oxidation complex subunit alpha (A4TM82; by sequence model); fadB, Fatty acid oxidation complex subunit alpha (A4TR27; by sequence model)
- Yersinia pestis bv. Antiqua (strain Angola): fadB, Fatty acid oxidation complex subunit alpha (A9R754; by sequence model)
- Yersinia pestis bv. Antiqua (strain Antiqua): fadB, Fatty acid oxidation complex subunit alpha (Q1C2C4; by sequence model); fadJ, Fatty acid oxidation complex subunit alpha (Q1C660; by sequence model)
- Yersinia pestis bv. Antiqua (strain Nepal516): fadJ, Fatty acid oxidation complex subunit alpha (Q1CHK2; by sequence model); fadB, Fatty acid oxidation complex subunit alpha (Q1CN99; by sequence model)
- Yersinia pseudotuberculosis serotype I (strain IP32953): fadJ, Fatty acid oxidation complex subunit alpha (Q668V1; by sequence model); fadB, Fatty acid oxidation complex subunit alpha (Q66FR8; by sequence model)
- Yersinia pseudotuberculosis serotype IB (strain PB1/+): fadB, Fatty acid oxidation complex subunit alpha (B2K0Z6; by sequence model)
- Yersinia pseudotuberculosis serotype O:1b (strain IP 31758): fadB, Fatty acid oxidation complex subunit alpha (A7FDF2; by sequence model); fadJ, Fatty acid oxidation complex subunit alpha (A7FGK1; by sequence model)
- Yersinia pseudotuberculosis serotype O:3 (strain YPIII): fadB, Fatty acid oxidation complex subunit alpha (B1JP63; by sequence model)
- Zymoseptoria tritici (strain CBS 115943 / IPO323) (Speckled leaf blotch fungus) (Septoria tritici): MYCGRDRAFT_76805, Enoyl-CoA isomerase/hydratase MYCGRDRAFT_76805 (F9XMX6; physiological direction left-to-right; by similarity)

Literature: PMID:8051146, PMID:26251176, PMID:11706039, PMID:16963641
